CNA1 (SGD:S000004425)
Organism: Saccharomyces cerevisiae S288C
Type: Gene Ontology causal activity model

Annotated activities:
- CNA1 acts in cellular response to pheromone (part of conjugation with cellular fusion) [PMID 1651503]
- CNA1 acts in intracellular monoatomic ion homeostasis [PMID 8798496]
Other statements:
- CNA1 (contributes to calcium-dependent protein serine/threonine phosphatase activity) [PMID 1321337]
- CNA1 (part of calcineurin complex) [PMID 1321337]